# NTE1, Nte1p (Saccharomyces cerevisiae S288c)

Lipid-related gene in the LIPID MAPS Proteome Database (LMP007217). Gene ID 854943. UniProt Q04958.

Synonyms: -
Alternate names: Nte1p
EC Number: 3.1.1.5
Catalytic Activity: 2-lysophosphatidylcholine + H(2)O = glycerophosphocholine + a carboxylate.
Enzyme Regulation: Positively regulated by SEC14. Inhibited by organophosphorus esters in the order phenyl saligenin phosphate (PSP) > phenyldipentyl phosphinate (PDPP) = diisopropyl fluorophosphate (DFP) > and paraoxon (PXN). {ECO:0000269 PubMed:15044461, ECO:0000269 PubMed:15611060}.
Function: Intracellular phospholipase B that catalyzes the double deacylation of phosphatidylcholine (PC) to glycerophosphocholine (GroPCho). Plays an important role in membrane lipid homeostasis. Responsible for the rapid PC turnover in response to inositol, elevated temperatures, or when choline is present in the growth medium. {ECO:0000269 PubMed:15044461, ECO:0000269 PubMed:15611060, ECO:0000269 PubMed:16777854}.
Similarity: Belongs to the NTE family. {ECO:0000305}.
Similarity: Contains 1 patatin domain. {ECO:0000305}.
Similarity: Contains 2 cyclic nucleotide-binding domains. {ECO:0000255 PROSITE-ProRule:PRU00060}.
Subcellular Location: Endoplasmic reticulum membrane {ECO:0000269 PubMed:14562095, ECO:0000269 PubMed:15044461}; Multi- pass membrane protein {ECO:0000269 PubMed:14562095, ECO:0000269 PubMed:15044461}.
KEGG pathways: Glycerophospholipid metabolism
BioCyc pathways: phosphatidylcholine resynthesis via glycerophosphocholine
GO function: lysophospholipase activity (IDA)
GO process: phosphatidylcholine catabolic process (IMP); regulation of phospholipid biosynthetic process (IMP)
GO component: endoplasmic reticulum (IDA); integral component of membrane (IEA)
Domains: Acyl transferase/acyl hydrolase/lysophospholipase; Cyclic nucleotide-binding domain; Cyclic nucleotide-binding-like; Lysophospholipase patatin, conserved site; Patatin/Phospholipase A2-related; RmlC-like jelly roll fold